Ethanolamine oleate Drug Metabolism (SMP0130617, PW132285)

Organism: Homo sapiens
Category: Metabolite Pathway / Metabolic

Proteins:
Solute carrier organic anion transporter family member 1B1 (SLCO1B1, Q9Y6L6)

Compounds and other labels in the diagram:
Ethanolamine Oleate; Liver

Description:
Ethanolamine oleate is a drug that is not metabolized by the human body as determined by current research and biotransformer analysis. Ethanolamine oleate passes through the liver and is then excreted from the body mainly through the kidney.

References:
PMID 29126136, PMID 10358072, PMID 10601278, PMID 10644574